Vitamin K 3
Bos taurus, Comparative Toxicogenomics Database, MeSH D024483

Vitamin K 3 results in increased activity of protein:
- GCLC (PMID 7943345)

Vitamin K 3 results in increased expression of mRNA:
- GCLC (PMID 7943345)
